Left side:
- 2 x a quinone [1,4-benzoquinones]: CHEBI:132124; formula C6O2R4, charge 0; SMILES [1*]C1=C([2*])C(=O)C([3*])=C([4*])C1=O
- NADH [NADH(2−)]: CHEBI:57945; formula C21H27N7O14P2, charge -2; SMILES NC(=O)C1=CN([C@@H]2O[C@H](COP(=O)([O-])OP(=O)([O-])OC[C@H]3O[C@@H](n4cnc5c(N)ncnc54)[C@H](O)[C@@H]3O)[C@@H](O)[C@H]2O)C=CC1
- H(+) [hydron]: CHEBI:15378; formula H, charge 1; SMILES [H+]
Right side:
- 2 x a 1,4-benzosemiquinone [1,4-benzosemiquinones]: CHEBI:134225; formula C6HO2R4, charge 0; SMILES [1*]c1c([2*])c(O)c([3*])c([4*])c1[O]
- NAD(+) [NAD(1−)]: CHEBI:57540; formula C21H26N7O14P2, charge -1; SMILES NC(=O)c1ccc[n+]([C@@H]2O[C@H](COP(=O)([O-])OP(=O)([O-])OC[C@H]3O[C@@H](n4cnc5c(N)ncnc54)[C@H](O)[C@@H]3O)[C@@H](O)[C@H]2O)c1
Reaction SMILES (left to right): [1*]C1=C([2*])C(=O)C([3*])=C([4*])C1=O.[1*]C1=C([2*])C(=O)C([3*])=C([4*])C1=O.NC(=O)C1=CN([C@@H]2O[C@H](COP(=O)([O-])OP(=O)([O-])OC[C@H]3O[C@@H](N4C=NC5=C4N=CN=C5N)[C@H](O)[C@@H]3O)[C@@H](O)[C@H]2O)C=CC1.[H+]>>[1*]C1=C([O])C([4*])=C([3*])C(O)=C1[2*].[1*]C1=C([O])C([4*])=C([3*])C(O)=C1[2*].NC(=O)C1=CC=C[N+]([C@@H]2O[C@H](COP(=O)([O-])OP(=O)([O-])OC[C@H]3O[C@@H](N4C=NC5=C4N=CN=C5N)[C@H](O)[C@@H]3O)[C@@H](O)[C@H]2O)=C1
Status: approved, chemically balanced.

Enzymes curated in Swiss-Prot (286 proteins, 232 organisms):
- Escherichia coli (strain K12): azoR, FMN-dependent NADH:quinone oxidoreductase (P41407; physiological direction left-to-right; experimental; PMID:19666717)
- Pseudomonas aeruginosa (strain ATCC 15692 / DSM 22644 / CIP 104116 / JCM 14847 / LMG 12228 / 1C / PRS 101 / PAO1): azoR3, FMN-dependent NADH:quinone oxidoreductase 3 (Q9HZ17; physiological direction left-to-right; experimental; PMID:24915188); azoR2, FMN-dependent NADH:quinone oxidoreductase 2 (Q9I2E2; physiological direction left-to-right; experimental; PMID:24915188); azoR1, FMN-dependent NAD(P)H:quinone oxidoreductase 1 (Q9I5F3; by sequence model)
- Acidobacterium capsulatum (strain ATCC 51196 / DSM 11244 / BCRC 80197 / JCM 7670 / NBRC 15755 / NCIMB 13165 / 161): azoR, FMN-dependent NADH:quinone oxidoreductase (C1F513; by sequence model)
- Acidovorax ebreus (strain TPSY) (Diaphorobacter sp. (strain TPSY)): azoR, FMN-dependent NADH:quinone oxidoreductase (B9MI46; by sequence model)
- Acidovorax sp. (strain JS42): azoR, FMN-dependent NADH:quinone oxidoreductase (A1W8C6; by sequence model)
- Aeromonas salmonicida (strain A449): azoR, FMN-dependent NADH:quinone oxidoreductase (A4SMX2; by sequence model)
- Agrobacterium fabrum (strain C58 / ATCC 33970) (Agrobacterium tumefaciens (strain C58)): azoR, FMN-dependent NADH:quinone oxidoreductase (Q8UG34; by sequence model)
- Albidiferax ferrireducens (strain ATCC BAA-621 / DSM 15236 / T118) (Rhodoferax ferrireducens): azoR, FMN-dependent NADH:quinone oxidoreductase (Q220J4; by sequence model)
- Alcanivorax borkumensis (strain ATCC 700651 / DSM 11573 / NCIMB 13689 / SK2): azoR, FMN-dependent NADH:quinone oxidoreductase (Q0VTN3; by sequence model)
- Alkalilimnicola ehrlichii (strain ATCC BAA-1101 / DSM 17681 / MLHE-1): azoR, FMN-dependent NADH:quinone oxidoreductase (Q0A5T4; by sequence model)
- Alteromonas mediterranea (strain DSM 17117 / CIP 110805 / LMG 28347 / Deep ecotype): azoR, FMN-dependent NADH:quinone oxidoreductase (B4RTK8; by sequence model)
- Anoxybacillus flavithermus (strain DSM 21510 / WK1): azoR, FMN-dependent NADH:quinone oxidoreductase (B7GLH3; by sequence model)
- Aromatoleum aromaticum (strain DSM 19018 / LMG 30748 / EbN1) (Azoarcus sp. (strain EbN1)): azoR, FMN-dependent NADH:quinone oxidoreductase (Q5P2Y9; by sequence model)
- Azoarcus olearius: azoR, FMN-dependent NADH:quinone oxidoreductase (A1KAY0; by sequence model)
- Azorhizobium caulinodans (strain ATCC 43989 / DSM 5975 / JCM 20966 / LMG 6465 / NBRC 14845 / NCIMB 13405 / ORS 571): azoR, FMN-dependent NADH:quinone oxidoreductase (A8I0R2; by sequence model)
- Azospirillum brasilense: azoR, FMN-dependent NADH:quinone oxidoreductase (Q9L867; by sequence model)
- Azotobacter vinelandii (strain DJ / ATCC BAA-1303): azoR, FMN-dependent NADH:quinone oxidoreductase (C1DED8; by sequence model)
- Bacillus anthracis: azoR4, FMN-dependent NADH:quinone oxidoreductase 4 (Q81JP2; by sequence model); azoR3, FMN-dependent NADH:quinone oxidoreductase 3 (Q81R20; by sequence model); azoR2, FMN-dependent NADH:quinone oxidoreductase 2 (Q81RX7; by sequence model); azoR1, FMN-dependent NADH:quinone oxidoreductase 1 (Q81UB2; by sequence model)
- Bacillus cereus (strain ATCC 10987 / NRS 248): azoR4, FMN-dependent NADH:quinone oxidoreductase 4 (Q72X39; by sequence model); azoR3, FMN-dependent NADH:quinone oxidoreductase 3 (Q738X4; by sequence model); azoR2, FMN-dependent NADH:quinone oxidoreductase 2 (Q739Z4; by sequence model); azoR1, FMN-dependent NADH:quinone oxidoreductase 1 (Q73CJ5; by sequence model)
- Bacillus cereus (strain ATCC 14579 / DSM 31 / CCUG 7414 / JCM 2152 / NBRC 15305 / NCIMB 9373 / NCTC 2599 / NRRL B-3711): azoR3, FMN-dependent NADH:quinone oxidoreductase 3 (Q814L8; by sequence model); azoR2, FMN-dependent NADH:quinone oxidoreductase 2 (Q81E02; by sequence model); azoR1, FMN-dependent NADH:quinone oxidoreductase 1 (Q81EX6; by sequence model)
- Bacillus cereus (strain ZK / E33L): azoR4, FMN-dependent NADH:quinone oxidoreductase 4 (Q630J1; by sequence model); azoR3, FMN-dependent NADH:quinone oxidoreductase 3 (Q63BV2; by sequence model); azoR2, FMN-dependent NADH:quinone oxidoreductase 2 (Q63CP4; by sequence model); azoR1, FMN-dependent NADH:quinone oxidoreductase 1 (Q63F37; by sequence model)
- Bacillus licheniformis (strain ATCC 14580 / DSM 13 / JCM 2505 / CCUG 7422 / NBRC 12200 / NCIMB 9375 / NCTC 10341 / NRRL NRS-1264 / Gibson 46): azoR2, FMN-dependent NADH:quinone oxidoreductase 2 (Q65EW6; by sequence model); azoR1, FMN-dependent NADH:quinone oxidoreductase 1 (Q65II8; by sequence model)
- Bacillus pumilus (strain SAFR-032): azoR, FMN-dependent NADH:quinone oxidoreductase (A8FA13; by sequence model)
- Bacillus subtilis (strain 168): azoR2, FMN-dependent NADH:quinone oxidoreductase 2 (O32224; by sequence model); azoR1, FMN-dependent NADH:quinone oxidoreductase 1 (O35022; by sequence model)
- Bacillus thuringiensis subsp. konkukian (strain 97-27): azoR3, FMN-dependent NADH:quinone oxidoreductase 3 (Q6HAM6; by sequence model); azoR2, FMN-dependent NADH:quinone oxidoreductase 2 (Q6HJC2; by sequence model); azoR1, FMN-dependent NADH:quinone oxidoreductase 1 (Q6HK44; by sequence model)
- Bacillus velezensis (strain DSM 23117 / BGSC 10A6 / LMG 26770 / FZB42) (Bacillus amyloliquefaciens subsp. plantarum): azoR, FMN-dependent NADH:quinone oxidoreductase (A7Z8S7; by sequence model)
- Beijerinckia indica subsp. indica (strain ATCC 9039 / DSM 1715 / NCIMB 8712): azoR, FMN-dependent NADH:quinone oxidoreductase (B2IKT2; by sequence model)
- Bordetella avium (strain 197N): azoR, FMN-dependent NADH:quinone oxidoreductase (Q2KVB0; by sequence model)
- Bordetella bronchiseptica (strain ATCC BAA-588 / NCTC 13252 / RB50) (Alcaligenes bronchisepticus): azoR, FMN-dependent NADH:quinone oxidoreductase (Q7WFP6; by sequence model)
- Bordetella parapertussis (strain 12822 / ATCC BAA-587 / NCTC 13253): azoR, FMN-dependent NADH:quinone oxidoreductase (Q7W488; by sequence model)
- Bordetella petrii (strain ATCC BAA-461 / DSM 12804 / CCUG 43448 / CIP 107267 / Se-1111R): azoR, FMN-dependent NADH:quinone oxidoreductase (A9I4K2; by sequence model)
- Bradyrhizobium diazoefficiens (strain JCM 10833 / BCRC 13528 / IAM 13628 / NBRC 14792 / USDA 110): azoR2, FMN-dependent NADH:quinone oxidoreductase 2 (Q89K13; by sequence model); azoR1, FMN-dependent NADH:quinone oxidoreductase 1 (Q89PW2; by sequence model)
- Bradyrhizobium sp. (strain BTAi1 / ATCC BAA-1182): azoR, FMN-dependent NADH:quinone oxidoreductase (A5EF62; by sequence model)
- Bradyrhizobium sp. (strain ORS 278): azoR, FMN-dependent NADH:quinone oxidoreductase (A4Z112; by sequence model)
- Brevibacillus brevis (strain 47 / JCM 6285 / NBRC 100599): azoR, FMN-dependent NADH:quinone oxidoreductase (C0ZIX8; by sequence model)
- Burkholderia ambifaria (strain MC40-6): azoR, FMN-dependent NADH:quinone oxidoreductase (B1YSF2; by sequence model)
- Burkholderia lata (strain ATCC 17760 / DSM 23089 / LMG 22485 / NCIMB 9086 / R18194 / 383): azoR5, FMN-dependent NADH:quinone oxidoreductase 5 (Q390D0; by sequence model); azoR4, FMN-dependent NADH:quinone oxidoreductase 4 (Q390T2; by sequence model); azoR3, FMN-dependent NADH:quinone oxidoreductase 3 (Q394J5; by sequence model); azoR2, FMN-dependent NADH:quinone oxidoreductase 2 (Q399J3; by sequence model); azoR1, FMN-dependent NADH:quinone oxidoreductase 1 (Q39B00; by sequence model); azoR6, FMN-dependent NADH:quinone oxidoreductase 6 (Q39K00; by sequence model); azoR9, FMN-dependent NADH:quinone oxidoreductase 9 (Q39M02; by sequence model); azoR8, FMN-dependent NADH:quinone oxidoreductase 8 (Q39M29; by sequence model); azoR7, FMN-dependent NADH:quinone oxidoreductase 7 (Q39M92; by sequence model)
- Burkholderia mallei (strain ATCC 23344): azoR, FMN-dependent NADH:quinone oxidoreductase (Q62DD3; by sequence model)
- Burkholderia pseudomallei (strain 1710b): azoR, FMN-dependent NADH:quinone oxidoreductase (Q3JNA7; by sequence model)
- Burkholderia pseudomallei (strain K96243): azoR, FMN-dependent NADH:quinone oxidoreductase (Q63QG7; by sequence model)
- Burkholderia thailandensis (strain ATCC 700388 / DSM 13276 / CCUG 48851 / CIP 106301 / E264): azoR, FMN-dependent NADH:quinone oxidoreductase (Q2SUH7; by sequence model)
- Caldicellulosiruptor bescii (strain ATCC BAA-1888 / DSM 6725 / KCTC 15123 / Z-1320) (Anaerocellum thermophilum): azoR, FMN-dependent NADH:quinone oxidoreductase (B9MQS8; by sequence model)
- Caldicellulosiruptor saccharolyticus (strain ATCC 43494 / DSM 8903 / Tp8T 6331): azoR, FMN-dependent NADH:quinone oxidoreductase (A4XJK7; by sequence model)
- Cellvibrio japonicus (strain Ueda107) (Pseudomonas fluorescens subsp. cellulosa): azoR, FMN-dependent NADH:quinone oxidoreductase (B3PKG0; by sequence model)
- Cereibacter sphaeroides (strain ATCC 17023 / DSM 158 / JCM 6121 / CCUG 31486 / LMG 2827 / NBRC 12203 / NCIMB 8253 / ATH 2.4.1.) (Rhodobacter sphaeroides): azoR, FMN-dependent NADH:quinone oxidoreductase (Q3IVU8; by sequence model)
- Cereibacter sphaeroides (strain ATCC 17029 / ATH 2.4.9) (Rhodobacter sphaeroides): azoR, FMN-dependent NADH:quinone oxidoreductase (A3PQD8; by sequence model)
- Cereibacter sphaeroides (strain KD131 / KCTC 12085) (Rhodobacter sphaeroides): azoR, FMN-dependent NADH:quinone oxidoreductase (B9KUU6; by sequence model)
- Chromobacterium violaceum (strain ATCC 12472 / DSM 30191 / JCM 1249 / CCUG 213 / NBRC 12614 / NCIMB 9131 / NCTC 9757 / MK): azoR, FMN-dependent NADH:quinone oxidoreductase (Q7NWH3; by sequence model)
- Citrifermentans bemidjiense (strain ATCC BAA-1014 / DSM 16622 / JCM 12645 / Bem) (Geobacter bemidjiensis): azoR, FMN-dependent NADH:quinone oxidoreductase (B5EGQ4; by sequence model)
- Citrobacter koseri (strain ATCC BAA-895 / CDC 4225-83 / SGSC4696): azoR, FMN-dependent NADH:quinone oxidoreductase (A8AGG0; by sequence model)
- Clostridium acetobutylicum (strain ATCC 824 / DSM 792 / JCM 1419 / IAM 19013 / LMG 5710 / NBRC 13948 / NRRL B-527 / VKM B-1787 / 2291 / W): azoR2, FMN-dependent NADH:quinone oxidoreductase 2 (Q97DQ1; by sequence model); azoR1, FMN-dependent NADH:quinone oxidoreductase 1 (Q97LF7; by sequence model)
- Clostridium beijerinckii (strain ATCC 51743 / NCIMB 8052) (Clostridium acetobutylicum): azoR, FMN-dependent NADH:quinone oxidoreductase (A6LU79; by sequence model)
- Clostridium botulinum (strain Alaska E43 / Type E3): azoR, FMN-dependent NADH:quinone oxidoreductase (B2V3P0; by sequence model)
- Clostridium botulinum (strain Eklund 17B / Type B): azoR, FMN-dependent NADH:quinone oxidoreductase (B2TRR9; by sequence model)
- Clostridium perfringens (strain 13 / Type A): azoR2, FMN-dependent NADH:quinone oxidoreductase 2 (Q8XM99; by sequence model); azoR1, FMN-dependent NADH:quinone oxidoreductase 1 (Q8XMY2; by sequence model)
- Clostridium perfringens (strain ATCC 13124 / DSM 756 / JCM 1290 / NCIMB 6125 / NCTC 8237 / Type A): azoR, FMN-dependent NADH:quinone oxidoreductase (Q0TSZ6; by sequence model)
- Clostridium perfringens (strain SM101 / Type A): azoR, FMN-dependent NADH:quinone oxidoreductase (Q0SUV5; by sequence model)
- Colwellia psychrerythraea (strain 34H / ATCC BAA-681) (Vibrio psychroerythus): azoR2, FMN-dependent NADH:quinone oxidoreductase 2 (Q47ZU7; by sequence model); azoR1, FMN-dependent NADH:quinone oxidoreductase 1 (Q484U8; by sequence model)
- Coprothermobacter proteolyticus (strain ATCC 35245 / DSM 5265 / OCM 4 / BT): azoR, FMN-dependent NADH:quinone oxidoreductase (B5Y659; by sequence model)
- Cronobacter sakazakii (strain ATCC BAA-894) (Enterobacter sakazakii): azoR, FMN-dependent NADH:quinone oxidoreductase (A7MEJ8; by sequence model)
- Cupriavidus necator (strain ATCC 17699 / DSM 428 / KCTC 22496 / NCIMB 10442 / H16 / Stanier 337) (Ralstonia eutropha): azoR, FMN-dependent NADH:quinone oxidoreductase (Q0KBB2; by sequence model)
- Cupriavidus pinatubonensis (strain JMP 134 / LMG 1197) (Cupriavidus necator (strain JMP 134)): azoR2, FMN-dependent NADH:quinone oxidoreductase 2 (Q46W52; by sequence model); azoR1, FMN-dependent NADH:quinone oxidoreductase 1 (Q471X2; by sequence model)
- Dechloromonas aromatica (strain RCB): azoR, FMN-dependent NADH:quinone oxidoreductase (Q47G91; by sequence model)
- Delftia acidovorans (strain DSM 14801 / SPH-1): azoR, FMN-dependent NADH:quinone oxidoreductase (A9C3B1; by sequence model)
- Desulfotalea psychrophila (strain LSv54 / DSM 12343): azoR, FMN-dependent NADH:quinone oxidoreductase (Q6ALS1; by sequence model)
- Enterococcus faecalis (strain ATCC 700802 / V583): azoR, FMN-dependent NADH:quinone oxidoreductase (Q831B2; by sequence model)
- Erythrobacter litoralis (strain HTCC2594): azoR, FMN-dependent NADH:quinone oxidoreductase (Q2N970; by sequence model)
- Escherichia coli (strain ATCC 8739 / DSM 1576 / NBRC 3972 / NCIMB 8545 / WDCM 00012 / Crooks): azoR, FMN-dependent NADH:quinone oxidoreductase (B1ISN3; by sequence model)
- Escherichia coli (strain UTI89 / UPEC): azoR, FMN-dependent NADH:quinone oxidoreductase (Q1RC02; by sequence model)
- Escherichia coli O139:H28 (strain E24377A / ETEC): azoR, FMN-dependent NADH:quinone oxidoreductase (A7ZLK8; by sequence model)
- Escherichia coli O157:H7: azoR, FMN-dependent NADH:quinone oxidoreductase (Q8X9S9; by sequence model)
- Escherichia coli O6:H1 (strain CFT073 / ATCC 700928 / UPEC): azoR, FMN-dependent NADH:quinone oxidoreductase (Q8FHN0; by sequence model)
- Escherichia coli O6:K15:H31 (strain 536 / UPEC): azoR, FMN-dependent NADH:quinone oxidoreductase (Q0TI03; by sequence model)
- Escherichia coli O9:H4 (strain HS): azoR, FMN-dependent NADH:quinone oxidoreductase (A7ZZX1; by sequence model)
- Exiguobacterium sp. (strain ATCC BAA-1283 / AT1b): azoR, FMN-dependent NADH:quinone oxidoreductase (C4L0W8; by sequence model)
- Francisella philomiragia subsp. philomiragia (strain ATCC 25017 / CCUG 19701 / FSC 153 / O#319-036): azoR, FMN-dependent NADH:quinone oxidoreductase (B0TWJ9; by sequence model)
- Frankia alni (strain DSM 45986 / CECT 9034 / ACN14a): azoR, FMN-dependent NADH:quinone oxidoreductase (Q0RRM3; by sequence model)
- Frankia casuarinae (strain DSM 45818 / CECT 9043 / HFP020203 / CcI3): azoR, FMN-dependent NADH:quinone oxidoreductase (Q2JFC9; by sequence model)
- Geobacillus kaustophilus (strain HTA426): azoR, FMN-dependent NADH:quinone oxidoreductase (Q5KUC3; by sequence model)
- Geobacillus stearothermophilus (Bacillus stearothermophilus): azoR, FMN-dependent NADH:quinone oxidoreductase (Q9X4K2; by sequence model)
- Geotalea uraniireducens (strain Rf4) (Geobacter uraniireducens): azoR, FMN-dependent NADH:quinone oxidoreductase (A5GAC6; by sequence model)
- Gluconacetobacter diazotrophicus (strain ATCC 49037 / DSM 5601 / CCUG 37298 / CIP 103539 / LMG 7603 / PAl5): azoR, FMN-dependent NADH:quinone oxidoreductase (A9H9I9; by sequence model)
- Gluconobacter oxydans (strain 621H) (Gluconobacter suboxydans): azoR, FMN-dependent NADH:quinone oxidoreductase (Q5FSL0; by sequence model)
- Granulibacter bethesdensis (strain ATCC BAA-1260 / CGDNIH1): azoR, FMN-dependent NADH:quinone oxidoreductase (Q0BTA0; by sequence model)
- Haemophilus influenzae (strain 86-028NP): azoR, FMN-dependent NADH:quinone oxidoreductase (Q4QK76; by sequence model)
- Haemophilus influenzae (strain ATCC 51907 / DSM 11121 / KW20 / Rd): azoR, FMN-dependent NADH:quinone oxidoreductase (P43013; by sequence model)
- Haemophilus influenzae (strain PittEE): azoR, FMN-dependent NADH:quinone oxidoreductase (A5UBX3; by sequence model)
- Haemophilus influenzae (strain PittGG): azoR, FMN-dependent NADH:quinone oxidoreductase (A5UEK0; by sequence model)
- Hahella chejuensis (strain KCTC 2396): azoR2, FMN-dependent NADH:quinone oxidoreductase 2 (Q2SGY7; by sequence model); azoR1, FMN-dependent NADH:quinone oxidoreductase 1 (Q2SMF5; by sequence model)
- Halalkalibacterium halodurans (strain ATCC BAA-125 / DSM 18197 / FERM 7344 / JCM 9153 / C-125) (Bacillus halodurans): azoR3, FMN-dependent NADH:quinone oxidoreductase 3 (Q9K5P5; by sequence model); azoR2, FMN-dependent NADH:quinone oxidoreductase 2 (Q9K672; by sequence model); azoR1, FMN-dependent NADH:quinone oxidoreductase 1 (Q9KBG1; by sequence model)
- Herminiimonas arsenicoxydans: azoR, FMN-dependent NADH:quinone oxidoreductase (A4G2N3; by sequence model)
- Hydrogenovibrio crunogenus (strain DSM 25203 / XCL-2) (Thiomicrospira crunogena): azoR, FMN-dependent NADH:quinone oxidoreductase (Q31DX4; by sequence model)
- Hyphomonas neptunium (strain ATCC 15444): azoR, FMN-dependent NADH:quinone oxidoreductase (Q0C3K3; by sequence model)
- Idiomarina loihiensis (strain ATCC BAA-735 / DSM 15497 / L2-TR): azoR1, FMN-dependent NADH:quinone oxidoreductase 1 (Q5QYY9; by sequence model); azoR2, FMN-dependent NADH:quinone oxidoreductase 2 (Q5R0V3; by sequence model)
- Jannaschia sp. (strain CCS1): azoR2, FMN-dependent NADH:quinone oxidoreductase 2 (Q28QS5; by sequence model); azoR1, FMN-dependent NADH:quinone oxidoreductase 1 (Q28UD5; by sequence model)
- Kineococcus radiotolerans (strain ATCC BAA-149 / DSM 14245 / SRS30216): azoR, FMN-dependent NADH:quinone oxidoreductase (A6W4I5; by sequence model)
- Lachnoclostridium phytofermentans (strain ATCC 700394 / DSM 18823 / ISDg) (Clostridium phytofermentans): azoR, FMN-dependent NADH:quinone oxidoreductase (A9KM25; by sequence model)
- Lactiplantibacillus plantarum (strain ATCC BAA-793 / NCIMB 8826 / WCFS1) (Lactobacillus plantarum): azoR2, FMN-dependent NADH:quinone oxidoreductase 2 (Q88Y41; by sequence model); azoR1, FMN-dependent NADH:quinone oxidoreductase 1 (Q890E7; by sequence model)
- Lactococcus lactis subsp. cremoris (strain SK11): azoR, FMN-dependent NADH:quinone oxidoreductase (Q031U1; by sequence model)
- Lactococcus lactis subsp. lactis (strain IL1403) (Streptococcus lactis): azoR2, FMN-dependent NADH:quinone oxidoreductase 2 (Q9CIH9; by sequence model); azoR1, FMN-dependent NADH:quinone oxidoreductase 1 (Q9CJ86; by sequence model)
- Laribacter hongkongensis (strain HLHK9): azoR, FMN-dependent NADH:quinone oxidoreductase (C1D6X4; by sequence model)
- Legionella pneumophila subsp. pneumophila (strain Philadelphia 1 / ATCC 33152 / DSM 7513): azoR, FMN-dependent NADH:quinone oxidoreductase (Q5ZT75; by sequence model)
- Leptothrix cholodnii (strain ATCC 51168 / LMG 8142 / SP-6) (Leptothrix discophora (strain SP-6)): azoR, FMN-dependent NADH:quinone oxidoreductase (B1XW54; by sequence model)
- Listeria innocua serovar 6a (strain ATCC BAA-680 / CLIP 11262): azoR2, FMN-dependent NADH:quinone oxidoreductase 2 (Q92DN4; by sequence model); azoR1, FMN-dependent NADH:quinone oxidoreductase 1 (Q92E41; by sequence model)
- Listeria monocytogenes serotype 4b (strain F2365): azoR2, FMN-dependent NADH:quinone oxidoreductase 2 (Q722D2; by sequence model); azoR1, FMN-dependent NADH:quinone oxidoreductase 1 (Q722T9; by sequence model)
- Listeria monocytogenes serovar 1/2a (strain ATCC BAA-679 / EGD-e): azoR2, FMN-dependent NADH:quinone oxidoreductase 2 (Q8Y8V6; by sequence model); azoR1, FMN-dependent NADH:quinone oxidoreductase 1 (Q8Y9C1; by sequence model)
- Macrococcoides caseolyticum (strain JCSC5402) (Macrococcus caseolyticus): azoR, FMN-dependent NADH:quinone oxidoreductase (B9E9A2; by sequence model)
- Malacoplasma penetrans (strain HF-2) (Mycoplasma penetrans): azoR, FMN-dependent NADH:quinone oxidoreductase (Q8EWL4; by sequence model)
- Marinomonas sp. (strain MWYL1): azoR, FMN-dependent NADH:quinone oxidoreductase (A6VTC3; by sequence model)
- Mesomycoplasma hyopneumoniae (strain 232) (Mycoplasma hyopneumoniae): azoR, FMN-dependent NADH:quinone oxidoreductase (Q600K1; by sequence model)
- Mesomycoplasma hyopneumoniae (strain 7448) (Mycoplasma hyopneumoniae): azoR, FMN-dependent NADH:quinone oxidoreductase (Q4A7R7; by sequence model)
- Mesomycoplasma hyopneumoniae (strain J / ATCC 25934 / NCTC 10110) (Mycoplasma hyopneumoniae): azoR, FMN-dependent NADH:quinone oxidoreductase (Q4A9N3; by sequence model)
- Mesoplasma florum (strain ATCC 33453 / NBRC 100688 / NCTC 11704 / L1) (Acholeplasma florum): azoR2, FMN-dependent NADH:quinone oxidoreductase 2 (Q6F265; by sequence model); azoR1, FMN-dependent NADH:quinone oxidoreductase 1 (Q6F271; by sequence model)
- Mesorhizobium japonicum (strain LMG 29417 / CECT 9101 / MAFF 303099) (Mesorhizobium loti (strain MAFF 303099)): azoR, FMN-dependent NADH:quinone oxidoreductase (Q98IF8; by sequence model)
- Metamycoplasma arthritidis (strain 158L3-1) (Mycoplasma arthritidis): azoR, FMN-dependent NADH:quinone oxidoreductase (B3PM20; by sequence model)
- Methylobacterium nodulans (strain LMG 21967 / CNCM I-2342 / ORS 2060): azoR, FMN-dependent NADH:quinone oxidoreductase (B8IER1; by sequence model)
- Methylobacterium radiotolerans (strain ATCC 27329 / DSM 1819 / JCM 2831 / NBRC 15690 / NCIMB 10815 / 0-1): azoR, FMN-dependent NADH:quinone oxidoreductase (B1M4X4; by sequence model)
- Methylocella silvestris (strain DSM 15510 / CIP 108128 / LMG 27833 / NCIMB 13906 / BL2): azoR, FMN-dependent NADH:quinone oxidoreductase (B8EJL7; by sequence model)
- Methylorubrum extorquens (strain CM4 / NCIMB 13688) (Methylobacterium extorquens): azoR, FMN-dependent NADH:quinone oxidoreductase (B7KYE7; by sequence model)
- Methylorubrum extorquens (strain PA1) (Methylobacterium extorquens): azoR, FMN-dependent NADH:quinone oxidoreductase (A9W4C5; by sequence model)
- Methylorubrum populi (strain ATCC BAA-705 / NCIMB 13946 / BJ001) (Methylobacterium populi): azoR, FMN-dependent NADH:quinone oxidoreductase (B1ZKG7; by sequence model)
- Mycoplasma capricolum subsp. capricolum (strain California kid / ATCC 27343 / NCTC 10154): azoR, FMN-dependent NADH:quinone oxidoreductase (Q2ST93; by sequence model)
- Mycoplasma mobile (strain ATCC 43663 / 163K / NCTC 11711) (Mesomycoplasma mobile): azoR, FMN-dependent NADH:quinone oxidoreductase (Q6KHU1; by sequence model)
- Mycoplasma mycoides subsp. mycoides SC (strain CCUG 32753 / NCTC 10114 / PG1): azoR, FMN-dependent NADH:quinone oxidoreductase (Q6MUK2; by sequence model)
- Mycoplasmoides gallisepticum (strain R(low / passage 15 / clone 2)) (Mycoplasma gallisepticum): azoR, FMN-dependent NADH:quinone oxidoreductase (Q7NAW1; by sequence model)
- Mycoplasmoides genitalium (strain ATCC 33530 / DSM 19775 / NCTC 10195 / G37) (Mycoplasma genitalium): azoR, FMN-dependent NADH:quinone oxidoreductase (P47575; by sequence model)
- Mycoplasmoides pneumoniae (strain ATCC 29342 / M129 / Subtype 1) (Mycoplasma pneumoniae): azoR, FMN-dependent NADH:quinone oxidoreductase (P75305; by sequence model)
- Mycoplasmopsis pulmonis (strain UAB CTIP) (Mycoplasma pulmonis): azoR, FMN-dependent NADH:quinone oxidoreductase (Q98QP9; by sequence model)
- Mycoplasmopsis synoviae (strain 53) (Mycoplasma synoviae): azoR, FMN-dependent NADH:quinone oxidoreductase (Q4A6W2; by sequence model)
- Nitratidesulfovibrio vulgaris (strain ATCC 29579 / DSM 644 / CCUG 34227 / NCIMB 8303 / VKM B-1760 / Hildenborough) (Desulfovibrio vulgaris): azoR, FMN-dependent NADH:quinone oxidoreductase (Q728Q5; by sequence model)
- Nitratidesulfovibrio vulgaris (strain DP4) (Desulfovibrio vulgaris): azoR, FMN-dependent NADH:quinone oxidoreductase (A1VBA6; by sequence model)
- Nocardia farcinica (strain IFM 10152): azoR, FMN-dependent NADH:quinone oxidoreductase (Q5YR63; by sequence model)
- Nostoc punctiforme (strain ATCC 29133 / PCC 73102): azoR, FMN-dependent NADH:quinone oxidoreductase (B2IX28; by sequence model)
- Nostoc sp. (strain PCC 7120 / SAG 25.82 / UTEX 2576): azoR, FMN-dependent NADH:quinone oxidoreductase (Q8YV76; by sequence model)
- Opitutus terrae (strain DSM 11246 / JCM 15787 / PB90-1): azoR, FMN-dependent NADH:quinone oxidoreductase (B1ZNL9; by sequence model)
- Paraburkholderia phymatum (strain DSM 17167 / CIP 108236 / LMG 21445 / STM815) (Burkholderia phymatum): azoR, FMN-dependent NADH:quinone oxidoreductase (B2JHJ1; by sequence model)
- Parafrankia sp. (strain EAN1pec): azoR, FMN-dependent NADH:quinone oxidoreductase (A8LAY7; by sequence model)
- Pectobacterium atrosepticum (strain SCRI 1043 / ATCC BAA-672) (Erwinia carotovora subsp. atroseptica): azoR, FMN-dependent NADH:quinone oxidoreductase (Q6D5N6; by sequence model)
- Pelagibacter ubique (strain HTCC1062): azoR, FMN-dependent NADH:quinone oxidoreductase (Q4FMI9; by sequence model)
- Photobacterium profundum (strain SS9): azoR2, FMN-dependent NADH:quinone oxidoreductase 2 (Q6LFW5; by sequence model); azoR1, FMN-dependent NADH:quinone oxidoreductase 1 (Q6LQR4; by sequence model)
- Photorhabdus laumondii subsp. laumondii (strain DSM 15139 / CIP 105565 / TT01) (Photorhabdus luminescens subsp. laumondii): azoR, FMN-dependent NADH:quinone oxidoreductase (Q7N511; by sequence model)
- Polaromonas naphthalenivorans (strain CJ2): azoR, FMN-dependent NADH:quinone oxidoreductase (A1VMH6; by sequence model)
- Pseudoalteromonas atlantica (strain T6c / ATCC BAA-1087): azoR, FMN-dependent NADH:quinone oxidoreductase (Q15SU5; by sequence model)
- Pseudomonas fluorescens (strain ATCC BAA-477 / NRRL B-23932 / Pf-5): azoR5, FMN-dependent NADH:quinone oxidoreductase 5 (Q4KC17; by sequence model); azoR4, FMN-dependent NADH:quinone oxidoreductase 4 (Q4KEN7; by sequence model); azoR3, FMN-dependent NADH:quinone oxidoreductase 3 (Q4KF31; by sequence model); azoR2, FMN-dependent NADH:quinone oxidoreductase 2 (Q4KGG0; by sequence model); azoR1, FMN-dependent NADH:quinone oxidoreductase 1 (Q4KJ26; by sequence model)
- Pseudomonas fluorescens (strain Pf0-1): azoR3, FMN-dependent NADH:quinone oxidoreductase 3 (Q3KD08; by sequence model); azoR2, FMN-dependent NADH:quinone oxidoreductase 2 (Q3KGD1; by sequence model); azoR1, FMN-dependent NADH:quinone oxidoreductase 1 (Q3KIU3; by sequence model)
- Pseudomonas putida (strain ATCC 47054 / DSM 6125 / CFBP 8728 / NCIMB 11950 / KT2440): azoR2, FMN-dependent NADH:quinone oxidoreductase 2 (Q88EC8; by sequence model); azoR1, FMN-dependent NADH:quinone oxidoreductase 1 (Q88IY3; by sequence model)
- Pseudomonas savastanoi pv. phaseolicola (strain 1448A / Race 6) (Pseudomonas syringae pv. phaseolicola (strain 1448A / Race 6)): azoR, FMN-dependent NADH:quinone oxidoreductase (Q48JI0; by sequence model)
- Pseudomonas syringae pv. syringae (strain B728a): azoR, FMN-dependent NADH:quinone oxidoreductase (Q4ZS35; by sequence model)
- Pseudomonas syringae pv. tomato (strain ATCC BAA-871 / DC3000): azoR2, FMN-dependent NADH:quinone oxidoreductase 2 (Q87UC3; by sequence model); azoR1, FMN-dependent NADH:quinone oxidoreductase 1 (Q880L8; by sequence model)
- Psychromonas ingrahamii (strain DSM 17664 / CCUG 51855 / 37): azoR, FMN-dependent NADH:quinone oxidoreductase (A1SUA7; by sequence model)
- Ralstonia nicotianae (strain ATCC BAA-1114 / GMI1000) (Ralstonia solanacearum): azoR, FMN-dependent NADH:quinone oxidoreductase (Q8XQG9; by sequence model)
- Rhizobium etli (strain ATCC 51251 / DSM 11541 / JCM 21823 / NBRC 15573 / CFN 42): azoR2, FMN-dependent NADH:quinone oxidoreductase 2 (Q2K196; by sequence model); azoR1, FMN-dependent NADH:quinone oxidoreductase 1 (Q2K9C7; by sequence model)
- Rhizobium johnstonii (strain DSM 114642 / LMG 32736 / 3841) (Rhizobium leguminosarum bv. viciae): azoR, FMN-dependent NADH:quinone oxidoreductase (Q1MHV8; by sequence model)
- Rhizobium leguminosarum bv. trifolii (strain WSM2304): azoR, FMN-dependent NADH:quinone oxidoreductase (B5ZZC8; by sequence model)
- Rhizobium meliloti (strain 1021) (Ensifer meliloti) (Sinorhizobium meliloti): azoR, FMN-dependent NADH:quinone oxidoreductase (Q92QI7; by sequence model)
- Rhodococcus erythropolis (strain PR4 / NBRC 100887): azoR, FMN-dependent NADH:quinone oxidoreductase (C0ZT83; by sequence model)
- Rhodopseudomonas palustris (strain BisB18): azoR, FMN-dependent NADH:quinone oxidoreductase (Q215Z0; by sequence model)
- Ruegeria pomeroyi (strain ATCC 700808 / DSM 15171 / DSS-3) (Silicibacter pomeroyi): azoR, FMN-dependent NADH:quinone oxidoreductase (Q5LXG9; by sequence model)
- Ruminiclostridium cellulolyticum (strain ATCC 35319 / DSM 5812 / JCM 6584 / H10) (Clostridium cellulolyticum): azoR, FMN-dependent NADH:quinone oxidoreductase (B8I799; by sequence model)
- Saccharophagus degradans (strain 2-40 / ATCC 43961 / DSM 17024): azoR, FMN-dependent NADH:quinone oxidoreductase (Q21E80; by sequence model)
- Salmonella arizonae (strain ATCC BAA-731 / CDC346-86 / RSK2980): azoR, FMN-dependent NADH:quinone oxidoreductase (A9MQU9; by sequence model)
- Salmonella choleraesuis (strain SC-B67): azoR, FMN-dependent NADH:quinone oxidoreductase (Q57P18; by sequence model)
- Salmonella paratyphi A (strain ATCC 9150 / SARB42): azoR, FMN-dependent NADH:quinone oxidoreductase (Q5PHS8; by sequence model)
- Salmonella paratyphi B (strain ATCC BAA-1250 / SPB7): azoR, FMN-dependent NADH:quinone oxidoreductase (A9MXQ2; by sequence model)
- Salmonella typhi: azoR, FMN-dependent NADH:quinone oxidoreductase (P63463; by sequence model)
- Salmonella typhimurium (strain LT2 / SGSC1412 / ATCC 700720): azoR, FMN-dependent NADH:quinone oxidoreductase (P63462; by sequence model)
- Shewanella amazonensis (strain ATCC BAA-1098 / SB2B): azoR, FMN-dependent NADH:quinone oxidoreductase (A1SB44; by sequence model)
- Shewanella baltica (strain OS155 / ATCC BAA-1091): azoR, FMN-dependent NADH:quinone oxidoreductase (A3CZE0; by sequence model)
- Shewanella baltica (strain OS185): azoR, FMN-dependent NADH:quinone oxidoreductase (A6WI50; by sequence model)
- Shewanella baltica (strain OS195): azoR, FMN-dependent NADH:quinone oxidoreductase (A9KXA9; by sequence model)
- Shewanella baltica (strain OS223): azoR, FMN-dependent NADH:quinone oxidoreductase (B8E4C0; by sequence model)
- Shewanella denitrificans (strain OS217 / ATCC BAA-1090 / DSM 15013): azoR, FMN-dependent NADH:quinone oxidoreductase (Q12IH3; by sequence model)
- Shewanella frigidimarina (strain NCIMB 400): azoR, FMN-dependent NADH:quinone oxidoreductase (Q088W8; by sequence model)
- Shewanella loihica (strain ATCC BAA-1088 / PV-4): azoR, FMN-dependent NADH:quinone oxidoreductase (A3QIU7; by sequence model)
- Shewanella oneidensis (strain ATCC 700550 / JCM 31522 / CIP 106686 / LMG 19005 / NCIMB 14063 / MR-1): azoR, FMN-dependent NADH:quinone oxidoreductase (Q8E990; by sequence model)
- Shewanella putrefaciens (strain CN-32 / ATCC BAA-453): azoR, FMN-dependent NADH:quinone oxidoreductase (A4Y2H2; by sequence model)
- Shewanella sediminis (strain HAW-EB3): azoR, FMN-dependent NADH:quinone oxidoreductase (A8FPZ7; by sequence model)
- Shewanella sp. (strain ANA-3): azoR, FMN-dependent NADH:quinone oxidoreductase (A0KRZ0; by sequence model)
- Shewanella sp. (strain MR-4): azoR, FMN-dependent NADH:quinone oxidoreductase (Q0HNG6; by sequence model)
- Shewanella sp. (strain MR-7): azoR, FMN-dependent NADH:quinone oxidoreductase (Q0HQC2; by sequence model)
- Shewanella sp. (strain W3-18-1): azoR, FMN-dependent NADH:quinone oxidoreductase (A1REN3; by sequence model)
- Shigella boydii serotype 4 (strain Sb227): azoR, FMN-dependent NADH:quinone oxidoreductase (Q320H8; by sequence model)
- Shigella dysenteriae serotype 1 (strain Sd197): azoR, FMN-dependent NADH:quinone oxidoreductase (Q32FL5; by sequence model)
- Shigella flexneri: azoR, FMN-dependent NADH:quinone oxidoreductase (Q83R81; by sequence model)
- Shigella flexneri serotype 5b (strain 8401): azoR, FMN-dependent NADH:quinone oxidoreductase (Q0T407; by sequence model)
- Shigella sonnei (strain Ss046): azoR, FMN-dependent NADH:quinone oxidoreductase (Q3Z1D9; by sequence model)
- Shouchella clausii (strain KSM-K16) (Alkalihalobacillus clausii): azoR, FMN-dependent NADH:quinone oxidoreductase (Q5WB95; by sequence model)
- Sinorhizobium fredii (strain NBRC 101917 / NGR234): azoR, FMN-dependent NADH:quinone oxidoreductase (C3MAW0; by sequence model)
- Sinorhizobium medicae (strain WSM419) (Ensifer medicae): azoR, FMN-dependent NADH:quinone oxidoreductase (A6U839; by sequence model)
- Sodalis glossinidius (strain morsitans): azoR, FMN-dependent NADH:quinone oxidoreductase (Q2NSV8; by sequence model)
- Staphylococcus aureus (strain COL): azoR, FMN-dependent NADH:quinone oxidoreductase (Q5HJG8; by sequence model)
- Staphylococcus aureus (strain JH1): azoR, FMN-dependent NADH:quinone oxidoreductase (A6TXZ6; by sequence model)
- Staphylococcus aureus (strain JH9): azoR, FMN-dependent NADH:quinone oxidoreductase (A5IP80; by sequence model)
- Staphylococcus aureus (strain MRSA252): azoR, FMN-dependent NADH:quinone oxidoreductase (Q6GKA4; by sequence model)
- Staphylococcus aureus (strain MSSA476): azoR, FMN-dependent NADH:quinone oxidoreductase (Q6GCR4; by sequence model)
- Staphylococcus aureus (strain MW2): azoR, FMN-dependent NADH:quinone oxidoreductase (Q8NYK7; by sequence model)
- Staphylococcus aureus (strain Mu3 / ATCC 700698): azoR, FMN-dependent NADH:quinone oxidoreductase (A7WXK6; by sequence model)
- Staphylococcus aureus (strain Mu50 / ATCC 700699): azoR, FMN-dependent NADH:quinone oxidoreductase (Q932K5; by sequence model)
- Staphylococcus aureus (strain N315): azoR, FMN-dependent NADH:quinone oxidoreductase (Q99X11; by sequence model)
- Staphylococcus aureus (strain NCTC 8325 / PS 47): azoR, FMN-dependent NADH:quinone oxidoreductase (Q2G1F2; by sequence model)
- Staphylococcus aureus (strain USA300 / TCH1516): azoR, FMN-dependent NADH:quinone oxidoreductase (A8Z0H0; by sequence model)
- Staphylococcus aureus (strain USA300): azoR, FMN-dependent NADH:quinone oxidoreductase (Q2FK58; by sequence model)
- Staphylococcus aureus (strain bovine RF122 / ET3-1): azoR, FMN-dependent NADH:quinone oxidoreductase (Q2YV20; by sequence model)
- Staphylococcus carnosus (strain TM300): azoR, FMN-dependent NADH:quinone oxidoreductase (B9DKM7; by sequence model)
- Staphylococcus haemolyticus (strain JCSC1435): azoR, FMN-dependent NADH:quinone oxidoreductase (Q4L9I0; by sequence model)
- Stenotrophomonas maltophilia (strain K279a): azoR, FMN-dependent NADH:quinone oxidoreductase (B2FKE2; by sequence model)
- Streptococcus agalactiae serotype III (strain NEM316): azoR, FMN-dependent NADH:quinone oxidoreductase (Q8E797; by sequence model)
- Streptococcus agalactiae serotype Ia (strain ATCC 27591 / A909 / CDC SS700): azoR, FMN-dependent NADH:quinone oxidoreductase (Q3K3B0; by sequence model)
- Streptococcus agalactiae serotype V (strain ATCC BAA-611 / 2603 V/R): azoR, FMN-dependent NADH:quinone oxidoreductase (Q8E1T4; by sequence model)
- Streptococcus suis (strain 98HAH33): azoR, FMN-dependent NADH:quinone oxidoreductase (A4W2Z7; by sequence model)
- Streptomyces avermitilis (strain ATCC 31267 / DSM 46492 / JCM 5070 / NBRC 14893 / NCIMB 12804 / NRRL 8165 / MA-4680): azoR, FMN-dependent NADH:quinone oxidoreductase (Q82FB5; by sequence model)
- Streptomyces coelicolor (strain ATCC BAA-471 / A3(2) / M145): azoR, FMN-dependent NADH:quinone oxidoreductase (Q9S1U6; by sequence model)
- Thiobacillus denitrificans (strain ATCC 25259 / T1): azoR, FMN-dependent NADH:quinone oxidoreductase (Q3SJT0; by sequence model)
- Tolumonas auensis (strain DSM 9187 / NBRC 110442 / TA 4): azoR, FMN-dependent NADH:quinone oxidoreductase (C4LEW9; by sequence model)
- Trichlorobacter lovleyi (strain ATCC BAA-1151 / DSM 17278 / SZ) (Geobacter lovleyi): azoR, FMN-dependent NADH:quinone oxidoreductase (B3E8C4; by sequence model)
- Trichormus variabilis (strain ATCC 29413 / PCC 7937) (Anabaena variabilis): azoR1, FMN-dependent NADH:quinone oxidoreductase 1 (Q3M1N6; by sequence model); azoR2, FMN-dependent NADH:quinone oxidoreductase 2 (Q3MEA0; by sequence model)
- Vibrio parahaemolyticus serotype O3:K6 (strain RIMD 2210633): azoR, FMN-dependent NADH:quinone oxidoreductase (Q87PP9; by sequence model)
- Vibrio vulnificus (strain CMCP6): azoR, FMN-dependent NADH:quinone oxidoreductase (Q8DA68; by sequence model)
- Vibrio vulnificus (strain YJ016): azoR, FMN-dependent NADH:quinone oxidoreductase (Q7MK12; by sequence model)
- Xanthobacter versatilis: azoR, FMN-dependent NADH:quinone oxidoreductase (A7IDY1; by sequence model)
- Xanthomonas campestris pv. campestris (strain ATCC 33913 / DSM 3586 / NCPPB 528 / LMG 568 / P 25): azoR, FMN-dependent NADH:quinone oxidoreductase (P58904; by sequence model)
- Xanthomonas citri pv. citri (strain 306): azoR1, FMN-dependent NADH:quinone oxidoreductase 1 (P58902; by sequence model); azoR2, FMN-dependent NADH:quinone oxidoreductase 2 (P58903; by sequence model)
- Xanthomonas euvesicatoria pv. vesicatoria (strain 85-10) (Xanthomonas campestris pv. vesicatoria): azoR2, FMN-dependent NADH:quinone oxidoreductase 2 (Q3BNP7; by sequence model); azoR1, FMN-dependent NADH:quinone oxidoreductase 1 (Q3BUY7; by sequence model)
- Xanthomonas oryzae pv. oryzae (strain KACC10331 / KXO85): azoR, FMN-dependent NADH:quinone oxidoreductase (Q5H0Z4; by sequence model)
- Xanthomonas oryzae pv. oryzae (strain MAFF 311018): azoR, FMN-dependent NADH:quinone oxidoreductase (Q2P3X9; by sequence model)
- Yersinia enterocolitica serotype O:8 / biotype 1B (strain NCTC 13174 / 8081): azoR, FMN-dependent NADH:quinone oxidoreductase (A1JN84; by sequence model)
- Yersinia pestis: azoR, FMN-dependent NADH:quinone oxidoreductase (Q8ZE60; by sequence model)
- Yersinia pestis (strain Pestoides F): azoR, FMN-dependent NADH:quinone oxidoreductase (A4TIW7; by sequence model)
- Yersinia pestis bv. Antiqua (strain Antiqua): azoR, FMN-dependent NADH:quinone oxidoreductase (Q1C7D4; by sequence model)
- Yersinia pestis bv. Antiqua (strain Nepal516): azoR, FMN-dependent NADH:quinone oxidoreductase (Q1CIR9; by sequence model)
- Yersinia pseudotuberculosis serotype I (strain IP32953): azoR, FMN-dependent NADH:quinone oxidoreductase (Q66A90; by sequence model)
- Yersinia pseudotuberculosis serotype O:1b (strain IP 31758): azoR, FMN-dependent NADH:quinone oxidoreductase (A7FHR1; by sequence model)

Literature: PMID:24915188, PMID:19666717

These participants make up RHEA:65952: 2 a quinone + NADH + H(+) = 2 a 1,4-benzosemiquinone + NAD(+)
Cross-references: EcoCyc RXN0-6722; MetaCyc RXN0-6722
